# bacteriochlorophyll-b:NADP+ oxidoreductase (geranylgeranyl-reducing)
KEGG reaction R11518

## Equation
Geranylgeranyl bacteriochlorophyllide b + 3 NADPH + 3 H+ <=> Bacteriochlorophyll b + 3 NADP+

## Compounds
NADPH (C00005, C21H30N7O17P3)
NADP+ (C00006, C21H29N7O17P3)
H+ (C00080, H)
Bacteriochlorophyll b (C11243, C55H72MgN4O6)
Geranylgeranyl bacteriochlorophyllide b (C21435, C55H66MgN4O6)

## Substrate-product pairs
Bacteriochlorophyll b / Geranylgeranyl bacteriochlorophyllide b (RC01823)

## Pathways
Porphyrin metabolism (map00860)

## Enzymes
geranylgeranyl-bacteriochlorophyllide a reductase (EC 1.3.1.111)

## Orthologs
geranylgeranyl diphosphate/geranylgeranyl-bacteriochlorophyllide a reductase (chlP, bchP, K10960): Arabidopsis AT1G74470
